UNC5D (Homo sapiens): relations recorded in Comparative Toxicogenomics Database
Pathway Commons computed the links between genes from records about chemicals. Many just mean that two genes share a chemical or a treatment in the cited papers.

UNC5D has its expression controlled by NOG [PMID 27188386]; TGFB1 [PMID 30165855].
UNC5D is affected by 17beta-estradiol [PMID 30165855]; 4,4'-sulfonyldiphenol [PMID 31601247]; Arsenic Trioxide [PMID 26705709]; N-methyl-4-phenylpyridinium [PMID 24810058]; Resveratrol [PMID 23557933]; S-(1,2-dichlorovinyl)-L-cysteine [PMID 35811015]; acrolein [PMID 32699268]; aflatoxin B1 [PMID 27153756]; all-trans-retinoic acid [PMID 23724009]; alpha-pinene [PMID 32699268]; benzo[a]pyrene [PMID 27901495]; bis(2-ethylhexyl) phthalate [PMID 31163220]; dorsomorphin [PMID 27188386]; doxorubicin [PMID 29803840]; lipopolysaccharide [PMID 35811015]; methylmercury chloride [PMID 28001369]; ozone [PMID 32699268]; propanal [PMID 26079696]; silicon dioxide [PMID 25895662]; sunitinib [PMID 31533062]; trichostatin A [PMID 24935251, 26272509, 27188386]; triclosan [PMID 30510588]; valproic acid [PMID 23179753, 24383497, 24896083, 25192806, 26272509, 27188386 and 1 more]; volatile organic compound [PMID 32699268].